GSK3beta inactivation leading to increased mortality via defects in developing inner ear
Adverse outcome pathway 410, AOP-Wiki. Short name: GSK3beta inactivation leads to increased mortality

Abstract:
The focus of this AOP is on inactivation of Glycogen synthase kinase 3 beta (Gsk3b) by different chemicals which leads to defects in developing inner ear of zebrafish. Inactivation of Gsk3b leads to repressed expression of gbx2 (KE1) which consequently increases expression of two genes foxi1 (KE2) and six1b (KE3). Increase in six1b expression leads to inhibited expression of eya1 (KE4). Changes on molecular level (MIE-KE4) leads to changes at cellular level such as increased cell death in developing inner ear (KE5). Alterations in inner ear (KE6) translate to (AO) decrease in population trajectory through reduced hearing (KE7) and increased mortality (AO). An overall assessment of this AOP shows that there is low to moderate biological plausibility to suggest a qualitative link between the repression of Gsk3b expression to the KE4-cell death within developing inner ear and high evidence linking KE5 to increased mortality (AO). Currently there is not enough data for an appropriate assessment of essentiality of KEs and empirical support. KEs on molecular level have some uncertainties like foxi1 loss of function experiment resulting in no expression of six1b in otic placode and inconsistencies between zebrafish and mouse (six1b and eya1 role in otic placode development).

Events in order:
1. Molecular initiating event: GSK3beta inactivation [molecular level]
2. Key event: Repression of Gbx2 expression [molecular level]
3. Key event: foxi1 expression, increased [molecular level]
4. Key event: six1b expression, increased [molecular level]
5. Key event: eya1 expression, inhibited [molecular level]
6. Key event: Increase, Cell death [cellular level]
7. Key event: altered, inner ear development [organ level]
8. Key event: Reduced, Hearing [organ level]
9. Adverse outcome: Increased Mortality [population level]
10. Adverse outcome: Decrease, Population growth rate [population level]

Causal links:
- GSK3beta inactivation -> Repression of Gbx2 expression (adjacent, evidence high, quantitative understanding low)
- Repression of Gbx2 expression -> foxi1 expression, increased (adjacent, evidence moderate, quantitative understanding low)
- foxi1 expression, increased -> six1b expression, increased (adjacent, evidence low, quantitative understanding low)
- six1b expression, increased -> eya1 expression, inhibited (adjacent, evidence low, quantitative understanding low)
- eya1 expression, inhibited -> Increase, Cell death (adjacent, evidence high, quantitative understanding low)
- Increase, Cell death -> altered, inner ear development (adjacent, evidence high, quantitative understanding low)
- altered, inner ear development -> Reduced, Hearing (adjacent, evidence high, quantitative understanding low)
- Reduced, Hearing -> Increased Mortality (adjacent, evidence high, quantitative understanding low)
- Increased Mortality -> Decrease, Population growth rate (adjacent, evidence high, quantitative understanding high)

Prototypical stressors: BIO (6-bromoindirubin-3’-oxime)

Taxa (evidence): zebrafish (high)
Life stages: During brain development (high)

Background:
The motivation behind building the AOP was methodological. Our team has recently developed molecular causal networks for developmental cardiotoxicity and neurotoxicity in zebrafish (doi.org/10.1021/acs.chemrestox.0c00095). These networks are highly curated, but rather large, going from adverse outcomes on the organ level upstream to wherever evidence takes us (many times finishing at what would be called MIEs). As there are many causal networks already present on the http://causalbionet.com/ (mostly for humans and for lung conditions), we were wondering how the rich knowledge available in causal pathways could be translated to AOPs. The AOP described in this document is one such example.

Regulatory relevance (Increased Mortality):
Increased mortality is one of the most common regulatory assessment endpoints, along with reduced growth and reduced reproduction.

Regulatory relevance (Decrease, Population growth rate):
Maintenance of sustainable fish and wildlife populations (i.e., adequate to ensure long-term delivery of valued ecosystem services) is a widely accepted regulatory goal upon which risk assessments and risk management decisions are based.

Overall assessment:
An overall assessment of this AOP shows that there is low to moderate biological plausibility to suggest a qualitative link between the inactivation of Gsk3b to the KE4-cell death within developing inner ear and high evidence linking KE5 to increased mortality (AO). Biological plausibility is considered moderate because there is ample evidence from gain- and loss- of function experiments and knock out animal models that support the relationships between key events which are consistent with current biological knowledge, but there is mostly indirect evidence linking KEs on molecular level. KEs on molecular level have some uncertainties like foxi1 loss of function experiment resulting in no expression of six1b in otic placode (due to absence of otic placode) and inconsistencies across species (zebrafish, mouse). The evidence for essentiality of the KEs is mostly missing therefore the overall assessment of essentiality is low. The same goes for empirical support, currently there is no evidence for empirical support. Additional studies are needed to obtain data for empirical support, therefore, the empirical support of KERs is considered is low.

Domain of applicability:
Life stage: The current AOP is applicable from 2-8 cell stage (1,25 hpf; start of Gsk3b expression in zebrafish) (Valenti, 2015) up to 96 hpf wich is the expression limit of six1b in the developing inner ear (Webb & Shirey, 2003).
Taxonomic: This AOP is based on experimental evidence from studies on zebrafish, but is potentially also relevant to other vertebrates, because of conservation of all involved key events (Wnt signalling-Gsk3b, Gbx2, Eya1). But there are certain differences especially between zebrafish and mouse. Foxi1 gene is critical for zebrafish otic induction (Solomon et al., 2003), while it is not essential for this process in mice (Hulander et al., 2003). Interactions between Six1b and other members ofthe Pax–Six–Eya–Dach gene network, such as Eya1, also seem to differ between mouse and zebrafish (Li et al., 2003; Zheng et al., 2003).
Sex: Sex differences are typically not investigated in tests using early life stages of zebrafish and it is currently unclear whether sex-related differences are important in this AOP.

Essentiality of the key events:
Support for Essentiality of KEs | Defining Question: Are downstream KEs and/or the AO prevented if an upstream KE is blocked? High (Strong): Direct evidence from specifically designed experimental studies illustrating essentiality for at least one of the important KEs (e.g. stop/reversibility studies, antagonism, knock out models, etc.). Moderate: Indirect evidence that sufficient modification of an expected modulating factor attenuates or augments a KE leading to increase in KE down or AO. Low (Weak): No or contradictory experimental evidence of the essentiality of any of the KEs.
MIE: Gsk3b inactivation | Low: No experimental evidence of essentiality.
KE1: Repression of gbx2 expression | Low: No experimental evidence of essentiality.
KE2: Increased foxi1 expression | High: When foxi1 is knock down no expression of six1b is detected in otocyst (Bricaud and Collazo, 2006).
KE3: Increased six1b expression | Moderate: Six1b gain/loss-of-function experiment results indicate that in both cases normal development of inner ear is affected (KE5) (Bricaud and Collazo, 2006).
KE4: Inhibited eya1 expression | Low: No experimental evidence of essentiality.
KE5: Increased cell death | High: One of key players in normal development of sensory organs (KE6) (Whitfield et al., 2002; Kozlowski et al., 2005).
KE6: Altered inner ear development | Low: No experimental evidence of essentiality.
KE7: Reduced hearing | Moderate: One of the factors that are responsible for higher rate of mortality in fish (KE8) (Kasumyan, 2009).
AO: Increased mortality | High: Inability to perceive the environment leads to increase in mortality (Besson et al., 2020).
AO: Decrease of population trajectory | High: decrease in population trajectory is an imminent result of increased mortality (Rearick et al., 2018).

Weight of evidence:
Support for Biological Plausibility of KERs | Defining Question: Is there a mechanistic relationship between KEup and KEdown consistent with established biological knowledge? High (Strong): Extensive understanding of the KER based on extensive previous documentation and broad acceptance. Moderate: KER is plausible based on analogy to accepted biological relationships, but scientific understanding is incomplete. Low (Weak): Empirical support for association between KEs, but the structural or functional relationship between them is not understood.
KER1: Gsk3b inactivation leads to repression of gbx2 expression | High: There is extensive evidence linking inhibition of Gsk3b to activation of canonical Wnt pathway for which Gbx2 is representative marker.
KER2: Repression of gbx2 expression leads to increased foxi1 expression | Moderate: Extensive evidence that Gbx2 represses many developmental regulatory genes such as foxi1, but multifunctional nature of Gbx2 is still unknown.
KER3: Increased foxi1 expression leads to increased six1b expression | Low: Relationship was confirmed with loss-of-function experiment, but the connection could be secondary to the overall absence of otic placode.
KER4: Increased six1b expression leads to inhibited eya1 expression | Low: Mutual regulation and interactions of both entities have not yet been well researched and described. Inconsistencies in zebrafish and mouse models.
KER5: Inhibited eya1 expression leads to increased cell death | High: Extensive evidence of relationship in vertebrate models.
KER6: Increased cell death leads to altered inner ear development | High: Extensive understanding that inner ear development depends on correct regulation of cell death in precursor cells and tissues.
KER7: Altered inner ear development leads to reduced hearing | High: Extensive understanding of defects in the development of inner ear and outcomes suggestive of deafness.
KER8: Reduced hearing leads to increased mortality | High: Extensive understanding that defective hearing decreases survival in natural setting.
KER9: Increased mortality leads to decrease of population trajectory | High: Extensive understanding that increased mortality on individual level decreases population trajectory.
Empirical support: Currently there is no sufficient evidence to estimate the weight of the evidence of empirical support for KERs in this AOP. Further more specific research on the relationships between the entities involved in the AOP is needed.

Quantitative considerations:
Data to support the quantitative understanding of this AOP is currently lacking.

References:
Besson, M. et. al. 2020. „Anthropogenic stressors impact fish sensory development and survival via thyroid disruption“. Nature Communications 2020 11:1 11(1): 1–10.
Bricaud, O., Leslie, A. C., & Gonda, S. (2006). Development/Plasticity/Repair The Transcription Factor six1 Inhibits Neuronal and Promotes Hair Cell Fate in the Developing Zebrafish (Danio rerio) Inner Ear. Journal of Neuroscience, 26(41), 10438–10451. https://doi.org/10.1523/JNEUROSCI.1025-06.2006
Hulander, M., Kiernan, A., Blomqvist, S., Carlsson, P., Samuelsson, E., Johansson, B., Steel, K., & Enerbäck, S. (2003). Lack of pendrin expression leads to deafness and expansion of the endolymphatic compartment in inner ears of Foxi1null mutant mice 2013. Development, 130, 2013–2025. https://doi.org/10.1242/dev.00376
Kasumyan, A. O. 2009. „Acoustic signaling in fish“. Journal of Ichthyology 2009 49:11 49(11): 963–1020.
Kozlowski, D. J., Whitfield, T. T., Hukriede, N. A., Lam, W. K., & Weinberg, E. S. (2005). The zebrafish dog-eared mutation disrupts eya1, a gene required for cell survival and differentiation in the inner ear and lateral line. Developmental Biology, 277(1), 27–41. https://doi.org/10.1016/j.ydbio.2004.08.033
Li, X., Oghi, K. A., Zhang, J., Krones, A., Bush, K. T., Glass, C. K., Nigam, S. K., Aggarwal, A. K., Maas, R., Rose, D. W., & Rosenfeld, M. G. (2003). Eya protein phosphatase activity regulates Six1-Dach-Eya transcriptional effects in mammalian organogenesis. Nature, 426(6964), 247–254. https://doi.org/10.1038/nature02083
Rearick, Daniel C., Jessica Ward, Paul Venturelli and Heiko Schoenfuss. 2018. „Environmental oestrogens cause predation-induced population decline in a freshwater fish“. Royal Society Open Science 5(10).
Sklirou, A. D. et al. (2017) ‘6-bromo-indirubin-3′-oxime (6BIO), a Glycogen synthase kinase-3β inhibitor, activates cytoprotective cellular modules and suppresses cellular senescence-mediated biomolecular damage in human fibroblasts’, Sci Rep, 7, p. 11713. doi: 10.1038/s41598-017-11662-7.
Solomon, K. S., Kudoh, T., Dawid, I. B., & Fritz, A. (2003). Zebrafish foxi1 mediates otic placode formation and jaw development. Development, 130(5), 929–940. https://doi.org/10.1242/dev.00308
Valenti, Fabio et al. 2015. „The Increase in Maternal Expression of axin1 and axin2 Contribute to the Zebrafish Mutant Ichabod Ventralized Phenotype“. Journal of Cellular Biochemistry 116(3): 418–30.
Wang, Z. et al. (2018) ‘The role of gastrulation brain homeobox 2 (gbx2) in the development of the ventral telencephalon in zebrafish embryos’, Differentiation, 99(September 2017), pp. 28–40. doi: 10.1016/j.diff.2017.12.005.
Webb, J. F., & Shirey, J. E. (2003). Postembryonic Development of the Cranial Lateral Line Canals and Neuromasts in Zebrafish. Developmental Dynamics, 228(3), 370–385. https://doi.org/10.1002/dvdy.10385
Whitfield, T. T., Riley, B. B., Chiang, M. Y., & Phillips, B. (2002). Development of the zebrafish inner ear. Developmental Dynamics, 223(4), 427–458. https://doi.org/10.1002/dvdy.10073
Zheng, W., Huang, L., Wei, Z.-B., Silvius, D., Tang, B., & Pin-Xian, X. (2003). The role of Six1 in mammalian auditory system development. Development, 130, 3989–4000. https://doi.org/10.1242/dev.00628